SynGO synapse annotation of Myo9a
Organism: Rattus norvegicus
Type: Gene Ontology causal activity model
Rationale: Discussion: -Literal: " We found that Myo9a localizes at synapses and directly interacts with the AMPAR subunit GluA2.". Experimental description: Results section: "Myo9a Localizes to the PSD and Directly Interacts with the AMPAR Subunit GluA2" Literal: "We used anti-GluA2/3 antibodies to immunopurify AMPARs and their interacting proteins from primary cultures of rat hippocampal neurons (Figure 1A)."

Annotated activities:
1. activity of Myo9a [cell fractionation, cell-based assay, direct assay, immunodetection assay, qualitative western immunoblotting: PMID 26834556]
   occurs in: postsynapse (part of glutamatergic synapse (part of hippocampal formation)) [PMID 26834556]

Gene products: Myo9a